5,6-dihydroxyindole-2-carboxylic acid oxidase (Tyrosinase-related protein 1, Tyrp1, UniProt D3ZH71)

Organism: not recorded

Reactions catalysed:
2 Hydrogen peroxide => Oxygen + 2 Water